Regulon: yszB regulon
Species: Bacillus subtilis subsp. subtilis str. 168
Database: Abasy Atlas
Regulator gene: BSU27910, transcriptional repressor of operons hom-thrCB and thrD

Repressed targets (4):
- hom (BSU32260), homoserine dehydrogenase: weak evidence
- thrB (BSU32240), homoserine kinase: weak evidence
- thrC (BSU32250), threonine synthase: weak evidence
- yclM (BSU03790), aspartokinase 3: weak evidence
